dAMP(in) + NAD(+)(out) = dAMP(out) + NAD(+)(in)
Rhea reaction RHEA:65412

Left side:
- dAMP [2'-deoxyadenosine 5'-monophosphate(2−)] (inside): CHEBI:58245; formula C10H12N5O6P, charge -2; SMILES Nc1ncnc2c1ncn2[C@H]1C[C@H](O)[C@@H](COP(=O)([O-])[O-])O1
- NAD(+) [NAD(1−)] (outside): CHEBI:57540; formula C21H26N7O14P2, charge -1; SMILES NC(=O)c1ccc[n+]([C@@H]2O[C@H](COP(=O)([O-])OP(=O)([O-])OC[C@H]3O[C@@H](n4cnc5c(N)ncnc54)[C@H](O)[C@@H]3O)[C@@H](O)[C@H]2O)c1
Right side:
- dAMP [2'-deoxyadenosine 5'-monophosphate(2−)] (outside): CHEBI:58245; formula C10H12N5O6P, charge -2; SMILES Nc1ncnc2c1ncn2[C@H]1C[C@H](O)[C@@H](COP(=O)([O-])[O-])O1
- NAD(+) [NAD(1−)] (inside): CHEBI:57540; formula C21H26N7O14P2, charge -1; SMILES NC(=O)c1ccc[n+]([C@@H]2O[C@H](COP(=O)([O-])OP(=O)([O-])OC[C@H]3O[C@@H](n4cnc5c(N)ncnc54)[C@H](O)[C@@H]3O)[C@@H](O)[C@H]2O)c1
Reaction SMILES (left to right): NC1=NC=NC2=C1N=CN2[C@H]1C[C@H](O)[C@@H](COP(=O)([O-])[O-])O1.NC(=O)C1=CC=C[N+]([C@@H]2O[C@H](COP(=O)([O-])OP(=O)([O-])OC[C@H]3O[C@@H](N4C=NC5=C4N=CN=C5N)[C@H](O)[C@@H]3O)[C@@H](O)[C@H]2O)=C1>>NC1=NC=NC2=C1N=CN2[C@H]1C[C@H](O)[C@@H](COP(=O)([O-])[O-])O1.NC(=O)C1=CC=C[N+]([C@@H]2O[C@H](COP(=O)([O-])OP(=O)([O-])OC[C@H]3O[C@@H](N4C=NC5=C4N=CN=C5N)[C@H](O)[C@@H]3O)[C@@H](O)[C@H]2O)=C1
Status: approved, transport across a membrane, chemically balanced.

Enzymes curated in Swiss-Prot (2 proteins, 1 organisms):
- Saccharomyces cerevisiae (strain ATCC 204508 / S288c) (Baker's yeast): YEA6, Mitochondrial nicotinamide adenine dinucleotide transporter 2 (P39953; physiological direction left-to-right; experimental; PMID:16291748); YIA6, Mitochondrial nicotinamide adenine dinucleotide transporter 1 (P40556; physiological direction left-to-right; experimental; PMID:16291748)

Literature: PMID:16291748
